Cardiolipin Biosynthesis (Barth Syndrome) (SMP0074684, PW075700)

Organism: Homo sapiens
Category: Metabolite Pathway / Disease

Description:
Cardiolipin (CL) is an important component of the inner mitochondrial membrane where it constitutes about 20% of the total lipid composition. It is essential for the optimal function of numerous enzymes that are involved in mitochondrial energy metabolism. Cardiolipin biosynthesis occurs mainly in the mitochondria, but there also exists an alternative synthesis route for CDP-diacylglycerol that takes place in the endoplasmic reticulum. This second route may supplement this pathway. All membrane-localized enzymes are coloured dark green in the image. First, dihydroxyacetone phosphate (or glycerone phosphate) from glycolysis is used by the cytosolic enzyme glycerol-3-phosphate dehydrogenase [NAD(+)] to synthesize sn-glycerol 3-phosphate. Second, the mitochondrial outer membrane enzyme glycerol-3-phosphate acyltransferase esterifies an acyl-group to the sn-1 position of sn-glycerol 3-phosphate to form 1-acyl-sn-glycerol 3-phosphate (lysophosphatidic acid or LPA). Third, the enzyme 1-acyl-sn-glycerol-3-phosphate acyltransferase converts LPA into phosphatidic acid (PA or 1,2-diacyl-sn-glycerol 3-phosphate) by esterifying an acyl-group to the sn-2 position of the glycerol backbone. PA is then transferred to the inner mitochondrial membrane to continue cardiolipin synthesis. Fourth, magnesium-dependent phosphatidate cytidylyltransferase catalyzes the conversion of PA into CDP-diacylglycerol. Fifth, CDP-diacylglycerol--glycerol-3-phosphate 3-phosphatidyltransferase synthesizes phosphatidylglycerophosphate (PGP). Sixth, phosphatidylglycerophosphatase and protein-tyrosine phosphatase dephosphorylates PGP to form phosphatidylglycerol (PG). Last, cardiolipin synthase catalyzes the synthesis of cardiolipin by transferring a phosphatidyl group from a second CDP-diacylglycerol to PG. It requires a divalent metal cation cofactor. Newly synthesized cardiolipins undergo remodeling, a process carried out by the enzyme tafazzin. A mutated tafazzin gene disrupts this post-synthetic remodeling and causes Barth syndrome (BTHS), an X-linked human disease (PMID: 16973164). BTHS patients seem to lack acyl specificity and consequently, many potential cardiolipin species can exist (PMID: 16226238).

Proteins:
Phosphatidate cytidylyltransferase 2 (CDS2, O95674); Cardiolipin synthase (CRLS1, Q9UJA2); CDP-diacylglycerol--glycerol-3-phosphate 3-phosphatidyltransferase, mitochondrial (PGS1, Q32NB8); Glycerol-3-phosphate acyltransferase 1, mitochondrial (GPAM, Q9HCL2); Glycerol-3-phosphate dehydrogenase [NAD(+)], cytoplasmic (GPD1, P21695); Phosphatidylglycerophosphatase and protein-tyrosine phosphatase 1 (PTPMT1, Q8WUK0); 1-acyl-sn-glycerol-3-phosphate acyltransferase epsilon (AGPAT5, Q9NUQ2)

Metabolites:
1,2-diacyl-sn-glycerol 3-phosphate; 1-acyl-sn-glycerol 3-phosphate; Coenzyme A; Cytidine monophosphate; Cytidine triphosphate; Dihydroxyacetone phosphate; Glycerol 3-phosphate; Hydrogen Ion; NAD; NADH; Phosphate; Pyrophosphate; Water; a CDP-diacylglycerol; a cardiolipin; an L-1-phosphatidyl-glycerol; an L-1-phosphatidylglycerol-phosphate; long-chain fatty acyl-CoA

Reactions and transport:
1. Dihydroxyacetone phosphate + Hydrogen Ion + NADH => NAD + Glycerol 3-phosphate; catalyst: Glycerol-3-phosphate dehydrogenase [NAD(+)], cytoplasmic (GPD1); in Cytosol
2. long-chain fatty acyl-CoA + Glycerol 3-phosphate => 1-acyl-sn-glycerol 3-phosphate + Coenzyme A; catalyst: Glycerol-3-phosphate acyltransferase 1, mitochondrial (GPAM); EC 2.3.1.15; in Mitochondrial Outer Membrane
3. long-chain fatty acyl-CoA + 1-acyl-sn-glycerol 3-phosphate => 1,2-diacyl-sn-glycerol 3-phosphate + Coenzyme A; catalyst: 1-acyl-sn-glycerol-3-phosphate acyltransferase epsilon (AGPAT5); in Mitochondrial Outer Membrane
4. Transport: 1,2-diacyl-sn-glycerol 3-phosphate [Mitochondrial Inner Membrane] <=> 1,2-diacyl-sn-glycerol 3-phosphate [Mitochondrial Outer Membrane]; spontaneous
5. Cytidine triphosphate + 1,2-diacyl-sn-glycerol 3-phosphate => Pyrophosphate + a CDP-diacylglycerol; catalyst: Phosphatidate cytidylyltransferase 2 (CDS2); EC 2.7.7.41; in Mitochondrial Inner Membrane
6. a CDP-diacylglycerol + Glycerol 3-phosphate => Cytidine monophosphate + an L-1-phosphatidylglycerol-phosphate; catalyst: CDP-diacylglycerol--glycerol-3-phosphate 3-phosphatidyltransferase, mitochondrial (PGS1); in Mitochondrial Inner Membrane
7. an L-1-phosphatidylglycerol-phosphate + Water => Phosphate + an L-1-phosphatidyl-glycerol; catalyst: Phosphatidylglycerophosphatase and protein-tyrosine phosphatase 1 (PTPMT1); in Mitochondrial Inner Membrane
8. a CDP-diacylglycerol + an L-1-phosphatidyl-glycerol => Cytidine monophosphate + a cardiolipin; catalyst: Cardiolipin synthase (CRLS1); in Mitochondrial Inner Membrane

Linked pathways:
Glycolysis via Dihydroxyacetone phosphate

References:
PMID 16678169, PMID 21173190, PMID 22409430, PMID 18238778, PMID 16460752, PMID 24549054, PMID 7772607, PMID 14702039, PMID 17974005